acetate (Homo sapiens): relations recorded in HumanCyc
The pairs below are inferred automatically from reactions and complexes. Any citations are for those, not for the pair itself.

acetate is produced from 2-acetyl-1-alkyl-sn-glycero-3-phosphocholine [PMID 7669037, 8028668, 8675689, 8955149]; 4-methylumbelliferyl acetate; 6-(N-acetyl-alpha-D-glucosaminyl)-1-phosphatidyl-1D-myo-inositol; N-acetyl-4-O-acetylneuraminate; N-acetyl-D-galactosamine 6-phosphate(2-); N-acetyl-L-aspartate(2-) [PMID 8252036]; acetic acid; acetyl-CoA(4-) [PMID 34392, 6109001, 6151837, 7696329, 11322891, 12545200 and 2 more]; acetylcholine [PMID 1517212, 1748670, 11053835, 11283752, 18457821]; phenyl acetate.